Reaction: S-adenosyl-L-homocysteine + H(+) + N1-methyladenine9 in tRNA = S-adenosyl-L-methionine + an adenine9  in tRNA
Mass and charge balanced.
Compounds:
- S-adenosyl-L-homocysteine (MNXM1102167; chebi:57856), C14H20N6O5S, charge 0, SMILES NC1=NC=NC2=C1N=CN2[C@@H]1O[C@H](CSCC[C@H]([NH3+])C(=O)[O-])[C@@H](O)[C@H]1O
- H(+) (MNXM1; mnx:PROTON), H, charge 1, SMILES [H+]
- N1-methyladenine9 in tRNA (MNXM22225; metacycM:tRNA-Containing-N1-MethylAdenine-9), C11H13N5O10P2*2, charge -2, SMILES [*]OP(=O)([O-])OC[C@H]1O[C@@H](N2C=NC3=C2N=CN(C)C3=N)[C@H](O)[C@@H]1OP(=O)([O-])O[*]
- S-adenosyl-L-methionine (MNXM1363767; chebi:59789), C15H23N6O5S, charge 1, SMILES C[S+](CC[C@H]([NH3+])C(=O)[O-])C[C@H]1O[C@@H](N2C=NC3=C2N=CN=C3N)[C@H](O)[C@@H]1O
- an adenine9  in tRNA (MNXM22217; metacycM:tRNA-Adenine-9), C10H11N5O10P2*2, charge -2, SMILES [*]OP(=O)([O-])OC[C@H]1O[C@@H](N2C=NC3=C(N)N=CN=C32)[C@H](O)[C@@H]1OP(=O)([O-])O[*]

The same reaction in each source database:
- MetaCyc: S-adenosyl-L-methionine + an adenine9  in tRNA => N1-methyladenine9 in tRNA + S-adenosyl-L-homocysteine + H+
- ModelSEED: S-Adenosyl-L-methionine + tRNA-Adenine-9 = S-Adenosyl-homocysteine + H+ + tRNA-Containing-N1-MethylAdenine-9

Names: tRNA m1A9-methyltransferase; RXN-12471.c; S-adenosyl-L-methionine:tRNA (adenine9-N1)-methyltransferase; TK0422p (gene name); Trm10p (ambiguous); tRNA (adenine9-N1)-methyltransferase; tRNA m1A9 Mtase; tRNA(m1G9/m1A9)-methyltransferase; tRNA(m1G9/m1A9)MTase; tRNA (adenine(9)-N(1))-methyltransferase
EC numbers: 2.1.1.218 (tRNA (adenine(9)-N(1))-methyltransferase)
Source identifiers: MetaCyc RXN-12471, ModelSEED rxn22932
MetaNetX MNXR117580
